DptI, SAM-dependent C-methyltransferase (MITE MITE0000551; uniprot Q50EC5, genpept AAX31562.1)

Organism: Streptomyces filamentosus NRRL 11379
Cluster: daptomycin (MIBiG BGC0000336)
Cofactors: SAM
Methylates C-3 of 2-oxoglutarate (α-ketoglutarate); the product is transaminated to (2S,3R)-3-methyl-L-glutamate, the 3-MeGlu residue of daptomycin. DptI is a homologue of GlmT and LptI from other pathways that catalyze the same C-3 methylation reaction.

Reaction 1: methylation. C-methylation of C-3 of 2-oxoglutarate to give (3R)-3-methyl-2-oxoglutarate
  O=C(O)CCC(=O)C(=O)O => C[C@H](CC(=O)O)C(=O)C(=O)O (the product is transaminated to (2S,3R)-3-methyl-L-glutamate and incorporated into daptomycin by DptD) [intermediate]
  reaction SMARTS: [#8:1]=[#6:2](-[#8:3])-[#6:4]-[#6:5]-[#6:6](=[#8:7])-[#6:8](=[#8:9])-[#8:10]>>[#6]-[#6@H:5](-[#6:4]-[#6:2](=[#8:1])-[#8:3])-[#6:6](=[#8:7])-[#6:8](=[#8:9])-[#8:10]
  evidence: In vitro assay, Knock-out studies; doi:10.1021/ja074427i, doi:10.1111/j.1365-2958.2006.05305.x

References: doi:10.1021/ja074427i, doi:10.1111/j.1365-2958.2006.05305.x